2-(2-chlorophenyl)-4-methyl-5-(pyridin-2-ylmethyl)-1H-pyrazolo(4,3-c)pyridine-3,6(2H,5H)-dione
Rattus norvegicus, Comparative Toxicogenomics Database, MeSH C554850

Interactions in context:
- 2-(2-chlorophenyl)-4-methyl-5-(pyridin-2-ylmethyl)-1H-pyrazolo(4,3-c)pyridine-3,6(2H,5H)-dione inhibits the reaction [uranyl acetate results in increased expression of NOX4 protein] (PMID 30368988)

Effects on cell and tissue processes:
- 2-(2-chlorophenyl)-4-methyl-5-(pyridin-2-ylmethyl)-1H-pyrazolo(4,3-c)pyridine-3,6(2H,5H)-dione inhibits the reaction [Nifedipine results in increased glutathione metabolic process], in Kidney, Epithelial Cells, Cell Line (PMID 32522578)
- 2-(2-chlorophenyl)-4-methyl-5-(pyridin-2-ylmethyl)-1H-pyrazolo(4,3-c)pyridine-3,6(2H,5H)-dione inhibits the reaction [[Nifedipine results in increased glutathione metabolic process] which results in decreased abundance of Glutathione], in Kidney, Epithelial Cells, Cell Line (PMID 32522578)
- 2-(2-chlorophenyl)-4-methyl-5-(pyridin-2-ylmethyl)-1H-pyrazolo(4,3-c)pyridine-3,6(2H,5H)-dione inhibits the reaction [Nicardipine results in increased negative regulation of cell population proliferation], in Kidney, Epithelial Cells, Cell Line (PMID 32522578)
- 2-(2-chlorophenyl)-4-methyl-5-(pyridin-2-ylmethyl)-1H-pyrazolo(4,3-c)pyridine-3,6(2H,5H)-dione inhibits the reaction [Nifedipine results in increased negative regulation of cell population proliferation], in Kidney, Epithelial Cells, Cell Line (PMID 32522578)
- 2-(2-chlorophenyl)-4-methyl-5-(pyridin-2-ylmethyl)-1H-pyrazolo(4,3-c)pyridine-3,6(2H,5H)-dione inhibits the reaction [Nicardipine results in increased positive regulation of reactive oxygen species biosynthetic process], in Kidney, Epithelial Cells, Cell Line (PMID 32522578)
- 2-(2-chlorophenyl)-4-methyl-5-(pyridin-2-ylmethyl)-1H-pyrazolo(4,3-c)pyridine-3,6(2H,5H)-dione inhibits the reaction [Nifedipine results in increased positive regulation of reactive oxygen species biosynthetic process], in Kidney, Epithelial Cells, Cell Line (PMID 32522578)
- 2-(2-chlorophenyl)-4-methyl-5-(pyridin-2-ylmethyl)-1H-pyrazolo(4,3-c)pyridine-3,6(2H,5H)-dione inhibits the reaction [uranyl acetate results in increased reactive oxygen species biosynthetic process], in Hepatocytes, Cells, Cultured (PMID 30368988)
